Type: synthetic organic

Targets:
peptidylprolyl cis/trans isomerase, NIMA-interacting 1 [PIN1] (inhibitor, inhibition; pKi 7.8; human; PMID 33972797)
peptidylprolyl cis/trans isomerase, NIMA-interacting 1 [PIN1] (inhibitor, inhibition; pKi 6.7; human; PMID 33972797)

Ligand: sulfopin